Evidence and Mechanism of Drug–Herb Interactions Between Propolis and Pharmaceutical Drugs
An Overview of the Evidence and Mechanism of Drug–Herb Interactions Between Propolis and Pharmaceutical Drugs. Sanowar Hossain, et al. Front Pharmacol. 2022;13:876183. PMC9015648, F1

Interaction of DOX with propolis extract, which led to enhanced cell apoptosis, sensitized anti-cancer activity, and reduced multi-organ toxicity based on preclinical evidence. Black arrows represent the action of DOX, whereas red arrows represent the action of propolis. In the cancer cells, propolis was reported to induce the MEK1/2-ERK-mediated apoptotic pathway, which caused the cell cycle arrest in the S phase and strengthened the induced cell death from DOX. Propolis also inhibited the P-gp efflux pump, which increased the intracellular concentration of DOX. This action reduced the chemoresistance of cancer cells to DOX. On the contrary, the improved anti-oxidant status from propolis by scavenging ROS and increased production of anti-oxidant enzymes protected multi-organs in the body against the toxicity from DOX.

Possible Homo sapiens genes, matched automatically to the figure's text: MAP2K1, MAP2K2, EPHB2, MAPK1, MAPK3, ABCB1
